Organism: Streptococcus pyogenes serotype M6 (strain ATCC BAA-946 / MGAS10394)

Member: D-alanine--D-alanyl carrier protein ligase, gene dltA (M6_Spy1043), UniProt Q5XBN5, EC 6.2.1.54
  holo-[D-alanyl-carrier protein] + D-alanine + ATP = D-alanyl-[D-alanyl-carrier protein] + AMP + diphosphate [RHEA:55132]
  Location: Cytoplasm
  Evidence for the pathway: by sequence model
Member: D-alanyl carrier protein, gene dltC (M6_Spy1041), UniProt Q5XBN7
  Location: Cytoplasm
  Function: Carrier protein involved in the D-alanylation of lipoteichoic acid (LTA). The loading of thioester-linked D-alanine onto DltC is catalyzed by D-alanine--D-alanyl carrier protein ligase DltA. The DltC-carried D-alanyl group is further transferred to cell membrane phosphatidylglycerol (PG) by forming an ester bond, probably catalyzed by DltD. D-alanylation of LTA plays an important role in modulating the properties of the cell wall in Gram-positive bacteria, influencing the net charge of the cell wall.
  Evidence for the pathway: by sequence model

Pathway: lipoteichoic acid biosynthesis (cell wall biogenesis) in Streptococcus pyogenes serotype M6 (strain ATCC BAA-946 / MGAS10394).
